Pip5k1c (MGI:MGI:1298224)
Organism: Mus musculus
Type: Gene Ontology causal activity model

Annotated activities:
- Pip5k1c has 1-phosphatidylinositol-4-phosphate 5-kinase activity; occurs in brain [mutant phenotype: PMID 20622009]
- Pip5k1c has 1-phosphatidylinositol-4-phosphate 5-kinase activity [direct assay: PMID 14741049]
- Pip5k1c acts causally upstream of or within phosphatidylinositol metabolic process [direct assay: PMID 14741049]
- Pip5k1c acts causally upstream of or within platelet aggregation [mutant phenotype: PMID 23372168]
- Pip5k1c acts causally upstream of or within axonogenesis (occurs in cerebellum granule cell layer; occurs in granule cell) [direct assay: PMID 14741049]
- Pip5k1c acts causally upstream of or within phosphatidylinositol biosynthetic process (occurs in brain) [mutant phenotype: PMID 20622009]
- Pip5k1c has not talin binding; occurs in megakaryocyte [direct assay: PMID 23372168]
- Pip5k1c has talin binding; occurs in megakaryocyte [direct assay: PMID 23372168]
Other statements:
- Pip5k1c (located in cytosol (part of brain)) [direct assay: PMID 20622009]